alpha-isomaltosyl-(1->3)-alpha-isomaltosyl-(1->4)-D-maltotriose (cpd39665) in ModelSEED biochemistry

formula C42H72O36, charge 0; SMILES OC[C@H]1O[C@H](OC[C@H]2O[C@H](O[C@@H]3[C@@H](O)[C@@H](OC[C@H]4O[C@H](O[C@H]5[C@H](O)[C@@H](O)[C@@H](O[C@H]6[C@H](O)[C@@H](O)[C@@H](O[C@H]7[C@H](O)[C@@H](O)C(O)O[C@@H]7CO)O[C@@H]6CO)O[C@@H]5CO)[C@H](O)[C@@H](O)[C@@H]4O)O[C@H](CO)[C@H]3O)[C@H](O)[C@@H](O)[C@@H]2O)[C@H](O)[C@@H](O)[C@@H]1O; InChIKey YENCWDAXEAYUDD-KICIQLIBSA-N

Synonyms: alpha-D-glucosyl-(1->6)-alpha-D-glucosyl-(1->3)-alpha-D-glucosyl-(1->6)-alpha-D-glucopyranosyl-(1->4)-alpha-D-glucopyranosyl-(1->4)-alpha-D-glucopyranosyl-(1->4)-D-glucose; alpha-D-glucosyl-(1->6)-alpha-D-glucosyl-(1->3)-alpha-D-glucosyl-(1->6)-alpha-D-glucosyl-(1->4)-alpha-D-glucosyl-(1->4)-alpha-D-glucosyl-(1->4)-D-glucose; alpha-D-glucosyl-(1->6)-alpha-D-glucosyl-(1->3)-alpha-D-glucosyl-(1->6)-maltotetraose; alpha-isomaltosyl-(1->3)-alpha-isomaltosyl-(1->4)-maltotriose

MetaCyc CPD-24864; ChEBI 187867

Formed in:
- 2 alpha-isomaltosyl-(1->4)-D-maltotriose <=> Amylotriose + alpha-isomaltosyl-(1->3)-alpha-isomaltosyl-(1->4)-D-maltotriose (rxn56874)
Consumed in:
- alpha-isomaltosyl-(1->3)-alpha-isomaltosyl-(1->4)-D-maltotriose => Amylotriose + cyclobis-(1->3)-alpha-isomaltosyl (rxn56875)